MIR3615 (Homo sapiens): relations recorded in Comparative Toxicogenomics Database

MIR3615 is affected by bisphenol A [PMID 31601247]; ethanol [PMID 28545106]; sodium arsenite [PMID 34032870].